A KEGG ortholog group

[Functional classification]
KEGG Orthology (KO) > Not Included in Pathway or Brite > Unclassified: genetic information processing > Viral proteins

Name of this ortholog: Mimiviridae putative poly(A) polymerase catalytic subunit
KEGG ortholog K26669
